opa1 (ZFIN:ZDB-GENE-041114-7)
Organism: Danio rerio
Type: Gene Ontology causal activity model

Annotated activities:
- opa1 acts causally upstream of or within chordate embryonic development [PMID 23516612]
- opa1 acts causally upstream of or within ventricular cardiac muscle cell development [PMID 25022898]
- opa1 acts causally upstream of or within mitochondrion organization [PMID 23516612]